Ortholog: CD44 antigen
KEGG ortholog K06256
Symbol: CD44

[Pathways]
ECM-receptor interaction (map04512)
Hematopoietic cell lineage (map04640)
Shigellosis (map05131)
Epstein-Barr virus infection (map05169)
Proteoglycans in cancer (map05205)
MicroRNAs in cancer (map05206)

[Functional classification]
KEGG Orthology (KO) > Brite Hierarchies > Protein families: signaling and cellular processes > Exosome
KEGG Orthology (KO) > Brite Hierarchies > Protein families: signaling and cellular processes > CD molecules
KEGG Orthology (KO) > Brite Hierarchies > Protein families: signaling and cellular processes > Proteoglycans
KEGG Orthology (KO) > Brite Hierarchies > Protein families: signaling and cellular processes > Glycosaminoglycan binding proteins
Exosome > Exosomal proteins > Exosomal proteins of haemopoietic cells  (B-cell, T-cell, DC-cell, reticulocyte, and mast cell)
Exosome > Exosomal proteins > Exosomal proteins of other body fluids (saliva and urine)
Exosome > Exosomal proteins > Exosomal proteins of colorectal cancer cells
Exosome > Exosomal proteins > Exosomal proteins of bladder cancer cells
CD molecules > Proteins
Proteoglycans > Cell surface proteoglycans > Others
Glycosaminoglycan binding proteins > Hyaluronan > Cell surface receptors

[Genes in model organisms]
Homo sapiens (human): CD44
Mus musculus (house mouse): Cd44
Rattus norvegicus (rat): Cd44
Danio rerio (zebrafish): cd44b

[References]
Stamenkovic I et al. A lymphocyte molecule implicated in lymph node homing is a member of the cartilage link protein family. Cell 56:1057-62 (1989) PMID:2466575
